MNXR207163: reaction in the MetaNetX namespace

Reaction: Stearoyl-ACP (MNXM1563656) + NADP(+) (MNXM5) = (2E)-Octadecenoyl-ACP (MNXM1563692) + NADPH (MNXM738702)
Not balanced or not checked.
Compounds:
- Stearoyl-ACP (MNXM1563656; vmhM:HC01988), C18H35OS*, charge 0, SMILES [*]SC(=O)CCCCCCCCCCCCCCCCC
- NADP(+) (MNXM5; chebi:58349), C21H25N7O17P3, charge -3, SMILES NC(=O)C1=CC=C[N+]([C@@H]2O[C@H](COP(=O)([O-])OP(=O)([O-])OC[C@H]3O[C@@H](N4C=NC5=C4N=CN=C5N)[C@H](OP(=O)([O-])[O-])[C@@H]3O)[C@@H](O)[C@H]2O)=C1
- (2E)-Octadecenoyl-ACP (MNXM1563692; vmhM:HC02099), C18H33OS*, charge 0, SMILES [*]SC(=O)/C=C/CCCCCCCCCCCCCCC
- NADPH (MNXM738702; chebi:57783), C21H26N7O17P3, charge -4, SMILES NC(=O)C1=CN([C@@H]2O[C@H](COP(=O)([O-])OP(=O)([O-])OC[C@H]3O[C@@H](N4C=NC5=C4N=CN=C5N)[C@H](OP(=O)([O-])[O-])[C@@H]3O)[C@@H](O)[C@H]2O)C=CC1

The same reaction in each source database:
- VMH r1316: h + Nicotinamide adenine dinucleotide phosphate - reduced + (2E)-Octadecenoyl-ACP => Nicotinamide adenine dinucleotide phosphate + Stearoyl-ACP
